Pathway figure: WNT/Beta-catenin signaling pathway in adrenal tumorigenesis
Paper: Mouse Models Recapitulating Human Adrenocortical Tumors: What Is Lacking?. Felicia Leccia, et al. Front Endocrinol (Lausanne). 2016;7:93. PMC4945639, F2
Possible Homo sapiens genes, matched automatically to the figure's text: ZNRF3, LRP6, LRP5, GSK3B, CTNNB1, APC
Possible Mus musculus genes, matched automatically to the figure's text: Znrf3, Lrp6, Lrp5, Gsk3b, Ctnnb1, Apc

Caption: WNT/β-catenin signaling pathway in adrenal tumorigenesis. (A) In the absence of Wnt ligands, b-catenin is phosphorylated by a complex composed of GSK3b, CK1, APC, and AXIN. This phosphorylation targets b-catenin to proteosomal degradation, thus preventing its nuclear translocation. In this context, the T cell-specific factors (Tcf)/lymphoid enhancer-binding factor (Lef) represses target genes expression through association with transcriptional inhibitors. Secreted frizzled related proteins (SFRP) can inhibit extracellular Wnt signaling. (B) When WNT signaling is active, binding of Wnt ligands to their receptor complex (Frizzled/LRP5/6) induces the recruitment of Disheveled (Dsv) to the cytoplasmic domain of Frizzled and the phosphorylation of the cytoplasmic tail of LRP5/6 by CK1 and GSK3b. This induces delocalization of Axin to LRP5/6 and sequestration of the degradation complex. b-catenin degradation is, thus, reduced and it accumulates. Accumulated b-catenin enters the nucleus, binds to LEF/TCF transcription factors, and activates transcription of target genes. Mutations in several members of WNT/β-catenin signaling pathway have been identified in adrenal hyperplasias, adenomas, and carcinomas. Several mouse models have been developed to induce constitutive β-catenin activation either through adrenal cortex specific loss of Apc () or the expression of a protein resistant to phosphorylation and ubiquitin-dependent degradation (). Loss of ZNRF3, a potential Wnt signaling inhibitor, has been identified as the major genetic alteration in adrenal carcinoma. Mouse model with adrenal specific inactivation of Znrf3 is required to assess its causal involvement in ACC.
